microRNA: hsa-miR-219a-2-3p
Species: Homo sapiens
Database: miRTarBase
Content: experimentally tested microRNA to target interactions; genes are those of the organism named

Repressed targets with strong evidence (3):
- HPSE (heparanase): Luciferase reporter assay, qRT-PCR, Western blotting (site AAAAAAUGGUUAAUGACAAUUCA); PMID 33968189
- POSTN (periostin): Luciferase reporter assay, Western blotting, qRT-PCR, Immunoprecipitaion (IP) (site aacuUUUUAUAUCAAAAGGCUUUGCACa); PMID 35927233
- STC1 (stanniocalcin 1): Luciferase reporter assay, Western blotting, qRT-PCR, Immunoprecipitaion (IP) (site ccacccuacucccucCAAUUCc); PMID 35927233

Weak evidence from HITS-CLIP, PMID 19536157 (1):
DHODH

Weak evidence from HITS-CLIP, PMID 23313552 (4):
- ACACA (acetyl-CoA carboxylase alpha)
- SRD5A1 (steroid 5 alpha-reductase 1)
- WAC (WW domain containing adaptor with coiled-coil)
- PSD4 (pleckstrin and Sec7 domain containing 4)

Weak evidence from HITS-CLIP, PMID 23706177 (1):
PGPEP1

Weak evidence from HITS-CLIP, PMID 23824327 (5):
ZMAT3, ENTHD1, UGGT1, NCOA3, ZNF440

Weak evidence from HITS-CLIP, PMID 24906430 (1):
AGO1

Weak evidence from PAR-CLIP, PMID 20371350 (10):
- ARF6 (ARF GTPase 6)
- ARL6IP1 (ARL6 interacting reticulophagy regulator 1)
- BTN3A3 (butyrophilin subfamily 3 member A3)
- CDK6 (cyclin dependent kinase 6)
- PEG10 (paternally expressed 10)
- SESN3 (sestrin 3)
- TMED2 (transmembrane p24 trafficking protein 2)
- YY1 (YY1 transcription factor)
- ZNF525 (zinc finger protein 525)
- ZNF99 (zinc finger protein 99)

Weak evidence from PAR-CLIP, PMID 21572407 (6):
- BLOC1S6 (biogenesis of lysosomal organelles complex 1 subunit 6)
- CDCA4 (cell division cycle associated 4)
- GEMIN2 (gem nuclear organelle associated protein 2)
- NUCKS1 (nuclear casein kinase and cyclin dependent kinase substrate 1)
- SMU1 (SMU1 DNA replication regulator and spliceosomal factor)
- SPRYD4 (SPRY domain containing 4)

Weak evidence from PAR-CLIP, PMID 22012620 (5):
HNRNPA1, JADE1, POLE3, RPRD2, UGT3A1

Weak evidence from PAR-CLIP, PMID 22100165 (5):
- ARL4D (ARF like GTPase 4D)
- SMYD1 (SET and MYND domain containing 1)
- OTUD4 (OTU deubiquitinase 4)
- RPN2 (ribophorin II)
- RNF13 (ring finger protein 13)

Weak evidence from PAR-CLIP, PMID 23446348 (6):
- ZNF83 (zinc finger protein 83)
- C1orf210 (chromosome 1 open reading frame 210)
- INCENP (inner centromere protein)
- SHOC2 (SHOC2 leucine rich repeat scaffold protein)
- CCNE2 (cyclin E2)
- KHSRP (KH-type splicing regulatory protein)

Weak evidence from PAR-CLIP, PMID 23592263 (8):
RBM8A, UGCG, TPP1, PEX26, HECTD3, CERS2, HSP90AA1, B3GALNT2

Weak evidence from PAR-CLIP, PMID 24398324 (4):
G3BP2, BLTP1, PRICKLE2, TBK1

Weak evidence from PAR-CLIP, PMID 27292025 (2):
TIMELESS FEM1A

Weak evidence from qRT-PCR, PMID 26043902 (5):
- ANKRD13C (ankyrin repeat domain 13C)
- CT62 (cancer/testis associated 62)
- DCC (DCC netrin 1 receptor)
- DCX (doublecortin)
- ERBB3 (erb-b2 receptor tyrosine kinase 3)
